sinapoyl aldehyde:NADP+ oxidoreductase (CoA-sinapoylating)
KEGG reaction R02220

[Equation]
Sinapoyl aldehyde + CoA + NADP+ <=> Sinapoyl-CoA + NADPH + H+

[Compounds]
* NADPH (C00005, C21H30N7O17P3)
* NADP+ (C00006, C21H29N7O17P3)
* CoA (C00010, C21H36N7O16P3S)
* H+ (C00080, H)
* Sinapoyl-CoA (C00411, C32H46N7O20P3S)
* Sinapoyl aldehyde (C05610, C11H12O4)

[Substrate-product pairs]
* NADPH / NADP+ (RC00001)
* CoA / Sinapoyl-CoA (RC00004)
* Sinapoyl-CoA / Sinapoyl aldehyde (RC00566)

[Pathways]
* Phenylpropanoid biosynthesis (map00940)
* Metabolic pathways (map01100)
* Biosynthesis of secondary metabolites (map01110)

[Enzymes]
* cinnamoyl-CoA reductase (EC 1.2.1.44)

[Orthologs]
* cinnamoyl-CoA reductase (CCR, K09753): Arabidopsis CCR1, AT1G51410, CCR2, AT5G19440

[Cross-references]
* RHEA: 64659
